maleic acid
Sus scrofa, Comparative Toxicogenomics Database, MeSH C030272

Maleic acid results in decreased activity of protein:
- ACO2 (PMID 25119790)

Interactions in context:
- Curcumin inhibits the reaction [maleic acid results in decreased activity of ACO2 protein] (PMID 25119790)

Effects on cell and tissue processes:
- Curcumin inhibits the reaction [maleic acid results in increased positive regulation of reactive oxygen species biosynthetic process], in Kidney, LLC-PK1 Cells (PMID 25119790)
- maleic acid results in increased positive regulation of reactive oxygen species biosynthetic process, in Kidney, LLC-PK1 Cells (PMID 25119790)
- Curcumin inhibits the reaction [maleic acid affects regulation of aconitate hydratase activity], in Kidney, LLC-PK1 Cells, Mitochondria (PMID 25119790)
- maleic acid affects regulation of aconitate hydratase activity, in Kidney, LLC-PK1 Cells, Mitochondria (PMID 25119790)
- Curcumin inhibits the reaction [maleic acid affects regulation of aerobic respiration], in Kidney, LLC-PK1 Cells, Mitochondria (PMID 25119790)
- maleic acid affects regulation of aerobic respiration, in Kidney, LLC-PK1 Cells, Mitochondria (PMID 25119790)
